Pathway figure: A simplified view of the sex-determination pathway in XX animals (A) and XO animals (B)
Paper: SKR-1, a homolog of Skp1 and a member of the SCFSEL-10 complex, regulates sex-determination and LIN-12/Notch signaling in C. elegans. Darrell J. Killian, et al. Dev Biol. ;322(2):322-331. PMC2626169, Figure 1
Possible Homo sapiens genes, matched automatically to the figure's text: SDC1, SDC3, CUL2, SDC2, HTRA2

Caption: A simplified view of the sex-determination pathway in XX animals (A) and XO animals (B). Sex-determination genes depicted in black are active and genes depicted in grey are repressed (see text for detail). SCFSEL-10 is an E3 ubiquitin ligase composed of SKR-1, CUL-1, and SEL-10.
